Cholesterol (part 2 of 5)
Rattus norvegicus, Comparative Toxicogenomics Database, MeSH D002784

- 6-hydroxy-2,5,7,8-tetramethylchroman-2-carboxylic acid inhibits the reaction [Cholesterol analog results in increased expression of RIPK2 mRNA] (PMID 19477266)
- Acetylcysteine inhibits the reaction [Cholesterol analog results in increased expression of RIPK2 mRNA] (PMID 19477266)
- [cocoa butter co-treated with Sodium Cholate co-treated with Cholesterol] results in increased expression of S100A8 mRNA (PMID 26606054)
- [6-chloro-2,3,4,9-tetrahydro-1H-carbazole-1-carboxamide results in decreased activity of SIRT1 protein] inhibits the reaction [Fructose results in increased abundance of Cholesterol] (PMID 21212096)
- [Cholesterol co-treated with Ergosterol] results in decreased expression of SIRT1 mRNA (PMID 25833014)
- [Niacinamide results in decreased activity of SIRT1 protein] inhibits the reaction [Fructose results in increased abundance of Cholesterol] (PMID 21212096)
- Resveratrol inhibits the reaction [[Cholesterol co-treated with Ergosterol] results in decreased expression of SIRT1 mRNA] (PMID 25833014)
- benzoylcarbonyl-aspartyl-glutamyl-valyl-aspartyl-fluoromethyl ketone inhibits the reaction [[Hydrogen Peroxide co-treated with Cholesterol] affects the localization of SLC4A1 protein] (PMID 20946910)
- [Hydrogen Peroxide co-treated with Cholesterol] affects the localization of SLC4A1 protein (PMID 20946910)
- [Cholesterol deficiency co-treated with Lovastatin] results in increased activity of SREBF2 protein (PMID 20578043)
- Cholesterol inhibits the reaction [[Cholesterol deficiency co-treated with Lovastatin] results in increased activity of SREBF2 protein] (PMID 20578043)
- Cholesterol inhibits the reaction [bisphenol A results in increased expression of STAR mRNA] (PMID 28859904)
- Cholesterol inhibits the reaction [bisphenol A results in increased expression of STAR protein] (PMID 28859904)
- [[Niacin co-treated with Chromium] results in increased expression of STAR protein] which results in increased export of Cholesterol (PMID 17934701)
- STAR protein results in increased export of Cholesterol (PMID 17934701)
- [cocoa butter co-treated with Sodium Cholate co-treated with Cholesterol] results in increased expression of TGFB1 mRNA (PMID 26606054)
- [cocoa butter co-treated with Sodium Cholate co-treated with Cholesterol] results in increased expression of TLR4 mRNA (PMID 26606054)
- Acetylcysteine inhibits the reaction [Cholesterol analog results in increased expression of TNF mRNA] (PMID 19477266)
- alpha-Linolenic Acid inhibits the reaction [Cholesterol promotes the reaction [Particulate Matter results in increased expression of TNF protein]] (PMID 30672636)
- [Cholesterol co-treated with Particulate Matter] results in increased expression of TNF mRNA (PMID 30672636)
- Cholesterol promotes the reaction [Particulate Matter results in increased expression of TNF protein] (PMID 30672636)
- [cocoa butter co-treated with Sodium Cholate co-treated with Cholesterol] results in increased expression of TNF mRNA (PMID 26606054)
- [cocoa butter co-treated with Sodium Cholate co-treated with Cholesterol] results in increased expression of VCAM1 mRNA (PMID 26606054)
- [1,2-dioleoyloxy-3-(trimethylammonium)propane co-treated with Cholesterol] results in increased expression of VEGFA protein (PMID 16034455)
- [Cholesterol co-treated with Ergosterol] results in increased expression of and results in increased secretion of VWF protein (PMID 25833014)
- Resveratrol inhibits the reaction [[Cholesterol co-treated with Ergosterol] results in increased expression of and results in increased secretion of VWF protein] (PMID 25833014)

Effects on cell and tissue processes:
- [Cholesterol co-treated with Atrazine] promotes the reaction [CGA protein results in increased androgen biosynthetic process], in Leydig Cells, Cells, Cultured (PMID 27554787)
- [3-methyladenine co-treated with Cholesterol] results in increased apoptotic process, in Aorta, Muscle, Smooth, Vascular, Cells, Cultured (PMID 20484746)
- 3-methyladenine inhibits the reaction [Sirolimus inhibits the reaction [Cholesterol results in increased apoptotic process]], in Aorta, Muscle, Smooth, Vascular, Cells, Cultured (PMID 20484746)
- Cholesterol inhibits the reaction [Lovastatin results in decreased apoptotic process], in Neurons, Cells, Cultured (PMID 19741129)
- Sirolimus inhibits the reaction [Cholesterol results in increased apoptotic process], in Aorta, Muscle, Smooth, Vascular, Cells, Cultured (PMID 20484746)
- 3-methyladenine inhibits the reaction [Cholesterol results in increased autophagy], in Aorta, Muscle, Smooth, Vascular, Cells, Cultured (PMID 20484746)
- Cholesterol results in increased autophagy, in Aorta, Muscle, Smooth, Vascular, Cells, Cultured (PMID 20484746)
- [Cholesterol deficiency co-treated with Lovastatin] results in increased cell death, in Oligodendroglia, Stem Cells, Cells, Cultured (PMID 20578043)
- Cholesterol inhibits the reaction [[Cholesterol deficiency co-treated with Lovastatin] results in increased cell death], in Oligodendroglia, Stem Cells, Cells, Cultured (PMID 20578043)
- [cocoa butter co-treated with Sodium Cholate co-treated with Cholesterol] results in increased cell population proliferation, in Mesangial Cells (PMID 26606054)
- [Dietary Fats co-treated with Cholesterol] results in decreased cell redox homeostasis, in Serum (PMID 30695686)
- [[Dietary Fats co-treated with Cholesterol] results in decreased cell redox homeostasis] which results in decreased abundance of Antioxidants, in Serum (PMID 30695686)
- Selenium inhibits the reaction [[Dietary Fats co-treated with Cholesterol] results in decreased cell redox homeostasis], in Serum (PMID 30695686)
- Selenium inhibits the reaction [[[Dietary Fats co-treated with Cholesterol] results in decreased cell redox homeostasis] which results in decreased abundance of Antioxidants], in Serum (PMID 30695686)
- [Ozone results in increased cellular lipid metabolic process] which results in increased abundance of Cholesterol, in Serum (PMID 35737395)
- [amorolfine results in decreased cholesterol biosynthetic process] which results in decreased abundance of Cholesterol, in Lens, Crystalline, Cells, Cultured (PMID 34890705)
- [Atorvastatin results in decreased cholesterol biosynthetic process] which results in decreased abundance of Cholesterol, in Lens, Crystalline, Cells, Cultured (PMID 34890705)
- [[barium chloride results in increased abundance of Barium] which affects cholesterol biosynthetic process] which results in increased abundance of Cholesterol, in Plasma (PMID 31407482)
- [Cholesterol deficiency co-treated with Lovastatin] results in decreased cholesterol biosynthetic process, in Oligodendroglia, Stem Cells, Cells, Cultured (PMID 20578043)
- Cholesterol inhibits the reaction [[Cholesterol deficiency co-treated with Lovastatin] results in decreased cholesterol biosynthetic process], in Oligodendroglia, Stem Cells, Cells, Cultured (PMID 20578043)
- [Clotrimazole results in decreased cholesterol biosynthetic process] which results in decreased abundance of Cholesterol, in Lens, Crystalline, Cells, Cultured (PMID 34890705)
- [Dexamethasone affects cholesterol biosynthetic process] which results in decreased abundance of Cholesterol, in Fetus, Liver (PMID 32234517)
- [Doxorubicin results in increased cholesterol biosynthetic process] which results in increased abundance of Cholesterol, in Serum (PMID 31830546)
- [Econazole results in decreased cholesterol biosynthetic process] which results in decreased abundance of Cholesterol, in Lens, Crystalline, Cells, Cultured (PMID 34890705)
- [Fluvastatin results in decreased cholesterol biosynthetic process] which results in decreased abundance of Cholesterol, in Lens, Crystalline, Cells, Cultured (PMID 34890705)
- [isoconazole results in decreased cholesterol biosynthetic process] which results in decreased abundance of Cholesterol, in Lens, Crystalline, Cells, Cultured (PMID 34890705)
- [liranaftate results in decreased cholesterol biosynthetic process] which results in decreased abundance of Cholesterol, in Lens, Crystalline, Cells, Cultured (PMID 34890705)
- [Lovastatin results in decreased cholesterol biosynthetic process] which results in decreased abundance of Cholesterol, in Lens, Crystalline, Cells, Cultured (PMID 34890705)
- [luliconazole results in decreased cholesterol biosynthetic process] which results in decreased abundance of Cholesterol, in Lens, Crystalline, Cells, Cultured (PMID 34890705)
- [Miconazole results in decreased cholesterol biosynthetic process] which results in decreased abundance of Cholesterol, in Lens, Crystalline, Cells, Cultured (PMID 34890705)
- [naftifine results in decreased cholesterol biosynthetic process] which results in decreased abundance of Cholesterol, in Lens, Crystalline, Cells, Cultured (PMID 34890705)
- [posaconazole results in decreased cholesterol biosynthetic process] which results in decreased abundance of Cholesterol, in Lens, Crystalline, Cells, Cultured (PMID 34890705)
- [Pravastatin results in decreased cholesterol biosynthetic process] which results in decreased abundance of Cholesterol, in Lens, Crystalline, Cells, Cultured (PMID 34890705)
- [Rosuvastatin Calcium results in decreased cholesterol biosynthetic process] which results in decreased abundance of Cholesterol, in Lens, Crystalline, Cells, Cultured (PMID 34890705)
- [Simvastatin results in decreased cholesterol biosynthetic process] which results in decreased abundance of Cholesterol, in Lens, Crystalline, Cells, Cultured (PMID 34890705)
- [sulconazole results in decreased cholesterol biosynthetic process] which results in decreased abundance of Cholesterol, in Lens, Crystalline, Cells, Cultured (PMID 34890705)
- [Terbinafine results in decreased cholesterol biosynthetic process] which results in decreased abundance of Cholesterol, in Lens, Crystalline, Cells, Cultured (PMID 34890705)
- [Tolnaftate results in decreased cholesterol biosynthetic process] which results in decreased abundance of Cholesterol, in Lens, Crystalline, Cells, Cultured (PMID 34890705)
- [Voriconazole results in decreased cholesterol biosynthetic process] which results in decreased abundance of Cholesterol, in Lens, Crystalline, Cells, Cultured (PMID 34890705)
- acetovanillone inhibits the reaction [[Mitogens results in decreased cholesterol homeostasis] which results in increased abundance of Cholesterol], in Liver (PMID 29760339)
- [acetovanillone results in increased susceptibility to Thioctic Acid] inhibits the reaction [[Mitogens results in decreased cholesterol homeostasis] which results in increased abundance of Cholesterol], in Liver (PMID 29760339)
- [Acetylcysteine results in increased cholesterol homeostasis] which results in decreased abundance of Cholesterol, in Serum (PMID 23183129)
- [Acrylamide results in decreased cholesterol homeostasis] which results in increased abundance of Cholesterol, in Plasma (PMID 29913234)
- agomelatine inhibits the reaction [[Dietary Fats results in decreased cholesterol homeostasis] which results in increased abundance of Cholesterol], in Plasma (PMID 34081941)
- [[[Air Pollutants results in increased abundance of Ozone] which co-treated with Dietary Fats] affects cholesterol homeostasis] which results in increased abundance of Cholesterol, in Serum (PMID 36412511)
- alpha-Linolenic Acid inhibits the reaction [[[Cholesterol, Dietary co-treated with NG-Nitroarginine Methyl Ester] results in decreased cholesterol homeostasis] which results in increased abundance of Cholesterol], in Blood (PMID 29423081)
- [[ammonium 2,3,3,3-tetrafluoro-2-(heptafluoropropoxy)-propanoate affects regulation of cholesterol metabolic process] which affects cholesterol homeostasis] which affects the abundance of Cholesterol, in Serum (PMID 33126064)
- [Arsenic Trioxide results in decreased cholesterol homeostasis] which results in increased abundance of Cholesterol, in Plasma (PMID 30368975)
- Ascorbic Acid inhibits the reaction [[barium chloride affects cholesterol homeostasis] which results in increased abundance of Cholesterol], in Plasma (PMID 27941167)
- [barium chloride affects cholesterol homeostasis] which results in increased abundance of Cholesterol, in Plasma (PMID 27941167)
- [[bentazone co-treated with Dicamba] results in decreased cholesterol homeostasis] which results in increased abundance of Cholesterol, in Serum (PMID 25863332)
- [bentazone results in decreased cholesterol homeostasis] which results in increased abundance of Cholesterol, in Serum (PMID 25863332)
- [bisphenol A affects cholesterol homeostasis] which results in increased abundance of Cholesterol, in Serum (PMID 33315269, 34505250, 36137816)
- [bisphenol A affects cholesterol homeostasis] which results in increased abundance of Cholesterol, in Liver (PMID 36137816)
- [bisphenol A results in decreased cholesterol homeostasis] which results in increased abundance of Cholesterol, in Serum (PMID 28959593)
- [bisphenol A results in decreased cholesterol homeostasis] which results in increased abundance of Cholesterol, in Blood (PMID 30057697)
- boric acid inhibits the reaction [[Acrylamide results in decreased cholesterol homeostasis] which results in increased abundance of Cholesterol], in Plasma (PMID 29913234)
- boric acid inhibits the reaction [[Arsenic Trioxide results in decreased cholesterol homeostasis] which results in increased abundance of Cholesterol], in Plasma (PMID 30368975)
- [Carbon Tetrachloride results in decreased cholesterol homeostasis] which results in increased abundance of Cholesterol, in Serum (PMID 27590029, 29251412)
- [Carbon Tetrachloride results in decreased cholesterol homeostasis] which results in increased abundance of Cholesterol, in Liver (PMID 29129047)
- Carnitine inhibits the reaction [[[Dietary Fats co-treated with Fructose] results in decreased cholesterol homeostasis] which results in increased abundance of Cholesterol], in Blood (PMID 30256492)
- carvacrol inhibits the reaction [[Poloxamer results in decreased cholesterol homeostasis] which results in increased abundance of Cholesterol], in Serum (PMID 29071762)
- carvacrol promotes the reaction [Simvastatin inhibits the reaction [[Poloxamer results in decreased cholesterol homeostasis] which results in increased abundance of Cholesterol]], in Serum (PMID 29071762)
- [Chlormequat results in decreased cholesterol homeostasis] which results in increased abundance of Cholesterol, in Serum (PMID 29447956)
- Chlorpyrifos promotes the reaction [[Streptozocin results in decreased cholesterol homeostasis] which results in increased abundance of Cholesterol], in Plasma (PMID 31400774)
- [Chlorpyrifos results in decreased cholesterol homeostasis] which results in increased abundance of Cholesterol, in Plasma (PMID 31400774)
- [[Cholesterol, Dietary co-treated with NG-Nitroarginine Methyl Ester] results in decreased cholesterol homeostasis] which results in increased abundance of Cholesterol, in Blood (PMID 29423081)
- [citronellol results in increased cholesterol homeostasis] which results in decreased abundance of Cholesterol, in Blood (PMID 25774603)
- Colforsin inhibits the reaction [[Carbon Tetrachloride results in decreased cholesterol homeostasis] which results in increased abundance of Cholesterol], in Serum (PMID 27590029)
- [Dicamba results in decreased cholesterol homeostasis] which affects the abundance of Cholesterol, in Serum (PMID 25863332)
- Dichlorodiphenyl Dichloroethylene inhibits the reaction [[Dietary Fats results in decreased cholesterol homeostasis] which results in increased abundance of Cholesterol], in Serum (PMID 31022254)
- [[Dietary Fats co-treated with Fructose] results in decreased cholesterol homeostasis] which results in increased abundance of Cholesterol, in Blood (PMID 30256492)
- [Dietary Fats results in decreased cholesterol homeostasis] which results in increased abundance of Cholesterol, in Liver (PMID 27171397)
- [Dietary Fats results in decreased cholesterol homeostasis] which results in increased abundance of Cholesterol, in Serum (PMID 27171397, 31022254)
- [Dietary Fats results in decreased cholesterol homeostasis] which results in increased abundance of Cholesterol, in Plasma (PMID 27551045, 28946194, 34081941)
- [[Dietary Fats results in increased susceptibility to Dichlorodiphenyl Dichloroethylene] which results in decreased cholesterol homeostasis] which results in increased abundance of Cholesterol, in Serum (PMID 31022254)
- [Dimethylformamide affects cholesterol homeostasis] which results in decreased abundance of Cholesterol, in Serum (PMID 28321050)
- [Doxorubicin results in decreased cholesterol homeostasis] which results in increased abundance of Cholesterol, in Serum (PMID 29474904, 34015281)
- [Doxorubicin results in decreased cholesterol homeostasis] which results in increased abundance of Cholesterol, in Plasma (PMID 30682439)
- [[efavirenz co-treated with Lamivudine co-treated with Tenofovir] affects cholesterol homeostasis] which results in increased abundance of Cholesterol, in Plasma (PMID 36309141)
- [[efavirenz co-treated with Lamivudine co-treated with Tenofovir] affects cholesterol homeostasis] which results in increased abundance of Cholesterol, in Liver (PMID 36309141)
- eleostearic acid inhibits the reaction [[sodium arsenite affects cholesterol homeostasis] which results in increased abundance of Cholesterol], in Kidney (PMID 23422533)
- esculetin inhibits the reaction [[Dietary Fats results in decreased cholesterol homeostasis] which results in increased abundance of Cholesterol], in Plasma (PMID 28946194)
- esculetin inhibits the reaction [[[Streptozocin co-treated with Dietary Fats] results in decreased cholesterol homeostasis] which results in increased abundance of Cholesterol], in Plasma (PMID 28946194)
- [Ethanol results in decreased cholesterol homeostasis] which results in decreased abundance of Cholesterol, in Fetal Blood (PMID 31075344)
- [Ethanol results in decreased cholesterol homeostasis] which results in increased abundance of Cholesterol, in Plasma (PMID 27795452)
- [Ethanol results in decreased cholesterol homeostasis] which results in increased abundance of Cholesterol, in Liver (PMID 27795452)
- [Ethanol results in decreased cholesterol homeostasis] which results in increased abundance of Cholesterol, in Serum (PMID 29548890, 31075344)
- Fatty Acids, Omega-3 inhibits the reaction [[[Dietary Fats co-treated with Fructose] results in decreased cholesterol homeostasis] which results in increased abundance of Cholesterol], in Blood (PMID 30256492)
- fenugreek seed meal inhibits the reaction [[Thiamethoxam results in decreased cholesterol homeostasis] which results in increased abundance of Cholesterol], in Plasma (PMID 30520268)
- [Fluvastatin results in increased cholesterol homeostasis] which results in decreased abundance of Cholesterol, in Serum (PMID 28951255)
- [Fructose results in decreased cholesterol homeostasis] which results in increased abundance of Cholesterol, in Serum (PMID 25679220)
- [Fructose results in decreased cholesterol homeostasis] which results in increased abundance of Cholesterol, in Kidney (PMID 31233715)
- Genistein inhibits the reaction [[Dietary Fats results in decreased cholesterol homeostasis] which results in increased abundance of Cholesterol], in Liver (PMID 27171397)
- Genistein inhibits the reaction [[Dietary Fats results in decreased cholesterol homeostasis] which results in increased abundance of Cholesterol], in Serum (PMID 27171397)
- geraniol inhibits the reaction [[Fructose results in decreased cholesterol homeostasis] which results in increased abundance of Cholesterol], in Serum (PMID 25679220)
- geraniol inhibits the reaction [[[Methionine deficiency co-treated with Choline deficiency] results in decreased cholesterol homeostasis] which results in increased abundance of Cholesterol], in Liver (PMID 26695085)
- Glutamine inhibits the reaction [[Fructose results in decreased cholesterol homeostasis] which results in increased abundance of Cholesterol], in Kidney (PMID 31233715)
- Grape Seed Proanthocyanidins inhibits the reaction [[bisphenol A affects cholesterol homeostasis] which results in increased abundance of Cholesterol], in Serum (PMID 34505250)
- [Letrozole results in decreased cholesterol homeostasis] which results in increased abundance of Cholesterol, in Plasma (PMID 31295448)
- Limonene inhibits the reaction [[Carbon Tetrachloride results in decreased cholesterol homeostasis] which results in increased abundance of Cholesterol], in Serum (PMID 29251412)
- Metformin inhibits the reaction [[[Dietary Fats co-treated with Fructose] results in decreased cholesterol homeostasis] which results in increased abundance of Cholesterol], in Blood (PMID 30256492)
- Metformin inhibits the reaction [[Dietary Fats results in decreased cholesterol homeostasis] which results in increased abundance of Cholesterol], in Plasma (PMID 27551045)
- [[Methionine deficiency co-treated with Choline deficiency] results in decreased cholesterol homeostasis] which results in decreased abundance of Cholesterol, in Serum (PMID 26695085)
- [[Methionine deficiency co-treated with Choline deficiency] results in decreased cholesterol homeostasis] which results in increased abundance of Cholesterol, in Liver (PMID 26695085)
- [Mitogens results in decreased cholesterol homeostasis] which results in increased abundance of Cholesterol, in Liver (PMID 29760339)
- [Nicotine affects cholesterol homeostasis] which affects the abundance of Cholesterol, in Serum (PMID 31972234)
- Nigella sativa oil inhibits the reaction [[bisphenol A affects cholesterol homeostasis] which results in increased abundance of Cholesterol], in Serum (PMID 33315269)
- Particulate Matter promotes the reaction [[[Cholesterol, Dietary co-treated with NG-Nitroarginine Methyl Ester] results in decreased cholesterol homeostasis] which results in increased abundance of Cholesterol], in Blood (PMID 29423081)
- [Permethrin results in decreased cholesterol homeostasis] which results in increased abundance of Cholesterol, in Plasma (PMID 32911180)
- [Permethrin results in decreased cholesterol homeostasis] which results in increased abundance of Cholesterol, in Aorta (PMID 32911180)
- [phoxim results in decreased cholesterol homeostasis] which results in increased abundance of Cholesterol, in Serum (PMID 30090575)
- Pioglitazone inhibits the reaction [[Fructose results in decreased cholesterol homeostasis] which results in increased abundance of Cholesterol], in Serum (PMID 25679220)
- Plant Extracts inhibits the reaction [[Carbon Tetrachloride results in decreased cholesterol homeostasis] which results in increased abundance of Cholesterol], in Liver (PMID 29129047)
- Plant Extracts inhibits the reaction [[Ethanol results in decreased cholesterol homeostasis] which results in increased abundance of Cholesterol], in Plasma (PMID 27795452)
- Plant Extracts inhibits the reaction [[Ethanol results in decreased cholesterol homeostasis] which results in increased abundance of Cholesterol], in Liver (PMID 27795452)
- [Poloxamer results in decreased cholesterol homeostasis] which results in increased abundance of Cholesterol, in Serum (PMID 29071762)
- Polysaccharides inhibits the reaction [[Thiamethoxam results in decreased cholesterol homeostasis] which results in increased abundance of Cholesterol], in Plasma (PMID 30520268)
- [Propolis co-treated with Chlorpyrifos] inhibits the reaction [[Streptozocin results in decreased cholesterol homeostasis] which results in increased abundance of Cholesterol], in Heart (PMID 31400774)
- [[Propolis co-treated with Streptozocin co-treated with Chlorpyrifos] results in decreased cholesterol homeostasis] which results in increased abundance of Cholesterol, in Plasma (PMID 31400774)
- Propolis inhibits the reaction [[[Streptozocin co-treated with Chlorpyrifos] results in decreased cholesterol homeostasis] which results in increased abundance of Cholesterol], in Plasma (PMID 31400774)
- Propolis inhibits the reaction [[Streptozocin results in decreased cholesterol homeostasis] which results in increased abundance of Cholesterol], in Plasma (PMID 31400774)
- punicic acid inhibits the reaction [[sodium arsenite affects cholesterol homeostasis] which results in increased abundance of Cholesterol], in Kidney (PMID 23422533)
- [Puromycin results in decreased cholesterol homeostasis] which results in increased abundance of Cholesterol, in Plasma (PMID 30682439)
